Candidate Homo sapiens genes, from OCR of the figure and alias matching: LRP6, LRP5, FRZB, APC, GSK3B, CTNNB1

Caption: Schematic summary of Wnt/β-catenin signaling pathway.
Paper: WNT3A rs752107(C > T) Polymorphism Is Associated With an Increased Risk of Essential Hypertension and Related Cardiovascular Diseases. Huan Ren, et al. Front Cardiovasc Med. 2021;8:675222. PMC8310949, F3
Pathway figure: WNT3A rs752107(C > T) Polymorphism Is Associated With an Increased Risk of Essential Hypertension and Related Cardiovascular Diseases
